# [histone H3]-dimethyl-L-lysine9 demethylase
KEGG ortholog K19415
Symbol: PHF8, JHDM1F
EC: 1.14.11.65, 1.14.11.-

Diseases
  X-linked syndromic intellectual developmental disorder (H00658)

Functional classification
  KEGG Orthology (KO) > Brite Hierarchies > Protein families: genetic information processing > Chromosome and associated proteins
  Enzymes > 1. Oxidoreductases > 1.14  Acting on paired donors, with incorporation or reduction of molecular oxygen > 1.14.11  With 2-oxoglutarate as one donor, and incorporation of one atom of oxygen into each donor > 1.14.11.65  [histone H3]-dimethyl-L-lysine9 demethylase
  Chromosome and associated proteins > Eukaryotic type > Histone modification proteins > Histone demethylases

Genes in model organisms
  Homo sapiens (human): PHF8
  Mus musculus (house mouse): Phf8
  Caenorhabditis elegans (nematode): jmjd-1.2
  Rattus norvegicus (rat): Phf8l, Phf8
  Danio rerio (zebrafish): phf8

Cross-references
  GO: 0032454

References
  Qi HH et al. Histone H4K20/H3K9 demethylase PHF8 regulates zebrafish brain and craniofacial development. Nature 466:503-7 (2010) doi:10.1038/nature09261
  Laumonnier F et al. Mutations in PHF8 are associated with X linked mental retardation and cleft lip/cleft palate. J Med Genet 42:780-6 (2005) doi:10.1136/jmg.2004.029439
